RGT1 (SGD:S000001521)
Organism: Saccharomyces cerevisiae S288C
Type: Gene Ontology causal activity model

Annotated activities:
- RGT1 has DNA binding [direct assay: PMID 12861007]
- RGT1 has DNA-binding transcription activator activity, RNA polymerase II-specific [direct assay: PMID 8887670]
- RGT1 has RNA polymerase II cis-regulatory region sequence-specific DNA binding [direct assay: PMID 12861007]
- RGT1 acts in negative regulation of transcription by RNA polymerase II [genetic interaction: PMID 8887670]
- RGT1 acts in positive regulation of transcription by RNA polymerase II [direct assay: PMID 8887670]
- RGT1 acts in glucose metabolic process [genetic interaction: PMID 8013905]
- RGT1 has zinc ion binding [automatically integrated combinatorial: PMID 30358795]
Other statements:
- RGT1 (located in nucleus) [direct assay: PMID 12861007]